14-methylergosta-8,24(28)-dien-3,6-diol
Homo sapiens, Comparative Toxicogenomics Database, MeSH C059675

Interactions in context:
- CYP51A1 gene inhibits the reaction [Fluconazole results in decreased metabolism of and results in increased abundance of 14-methylergosta-8,24(28)-dien-3,6-diol] (PMID 18694951)
- CYP51A1 gene inhibits the reaction [Itraconazole results in decreased metabolism of and results in increased abundance of 14-methylergosta-8,24(28)-dien-3,6-diol] (PMID 18694951)
- CYP51A1 gene inhibits the reaction [Ketoconazole results in decreased metabolism of and results in increased abundance of 14-methylergosta-8,24(28)-dien-3,6-diol] (PMID 18694951)
- CYP51A1 gene inhibits the reaction [Voriconazole results in decreased metabolism of and results in increased abundance of 14-methylergosta-8,24(28)-dien-3,6-diol] (PMID 18694951)
